MNXR190364: Sterol O-Acyltransferase

Reaction: octadecanoyl-CoA (MNXM1104352) + cholesterol (MNXM726122) = CoA (MNXM727276) + cholesteryl octadecanoate (MNXM736463)
Mass and charge balanced.
Compounds:
- octadecanoyl-CoA (MNXM1104352; chebi:57394), C39H66N7O17P3S, charge -4, SMILES CCCCCCCCCCCCCCCCCC(=O)SCCNC(=O)CCNC(=O)[C@H](O)C(C)(C)COP(=O)([O-])OP(=O)([O-])OC[C@H]1O[C@@H](N2C=NC3=C2N=CN=C3N)[C@H](O)[C@@H]1OP(=O)([O-])[O-]
- cholesterol (MNXM726122; chebi:16113), C27H46O, charge 0, SMILES CC(C)CCC[C@@H](C)[C@H]1CC[C@H]2[C@@H]3CC=C4C[C@@H](O)CC[C@]4(C)[C@H]3CC[C@]12C
- CoA (MNXM727276; chebi:57287), C21H32N7O16P3S, charge -4, SMILES CC(C)(COP(=O)([O-])OP(=O)([O-])OC[C@H]1O[C@@H](N2C=NC3=C2N=CN=C3N)[C@H](O)[C@@H]1OP(=O)([O-])[O-])[C@@H](O)C(=O)NCCC(=O)NCCS
- cholesteryl octadecanoate (MNXM736463; chebi:82750), C45H80O2, charge 0, SMILES CCCCCCCCCCCCCCCCCC(=O)O[C@H]1CC[C@@]2(C)C(=CC[C@H]3[C@@H]4CC[C@H]([C@H](C)CCCC(C)C)[C@@]4(C)CC[C@@H]32)C1
EC numbers: 2.3.1.26 (sterol O-acyltransferase)

The same reaction in each source database:
- BiGG r1166 (Sterol O-Acyltransferase): Coenzyme A + Cholest-5-En-3Beta-Yl Octadecanoate = Chsterol c + Stearoyl-CoA (n-C18:0CoA)
- MetaCyc RXN-20218: stearoyl-CoA + cholesterol => cholesteryl stearate + coenzyme A
- Rhea 42812: octadecanoyl-CoA + cholesterol = cholesteryl octadecanoate + CoA
- VMH r1166: cholesterol + Stearoyl-CoA (n-C18:0CoA) => Coenzyme A + cholest-5-en-3beta-yl octadecanoate
